2-deoxy-D-ribose 1-phosphate degradation in Haemophilus influenzae (strain 86-028NP)

Class: Carbohydrate degradation

Sub-pathway: D-glyceraldehyde 3-phosphate and acetaldehyde from 2-deoxy-alpha-D-ribose 1-phosphate
Step 2 of 2: Deoxyribose-phosphate aldolase, gene deoC (NTHI1280), UniProt Q4QLH8, EC 4.1.2.4
  2-deoxy-D-ribose 5-phosphate = D-glyceraldehyde 3-phosphate + acetaldehyde [RHEA:12821]
  Location: Cytoplasm
  Function: Catalyzes a reversible aldol reaction between acetaldehyde and D-glyceraldehyde 3-phosphate to generate 2-deoxy-D-ribose 5-phosphate.
  Evidence for the pathway: by sequence model
